# PF-00835231
Type: synthetic organic

Targets:
CoV 3C-like (main) protease (inhibitor, inhibition; pKi 8.4; sars-cov; PMID 33054210)
CoV 3C-like (main) protease (inhibitor, inhibition; pIC50 8.1; sars-cov-2; PMID 34271072)